MRPL34 (Homo sapiens): relations recorded in Comparative Toxicogenomics Database
Gene-to-gene relations here were derived automatically, often by joining two papers through a shared chemical. They need not mean that one gene acts on the other.

MRPL34 has its expression controlled by INS [PMID 28628672].
MRPL34 is affected by 3-isobutyl-1-methyl-7H-xanthine [PMID 28628672]; N(alpha)-methyl-L-tryptophan [PMID 31054353]; Selenium [PMID 19244175]; Vitamin E [PMID 19244175]; aristolochic acid A [PMID 33212167]; atrazine [PMID 22378314]; benzo[a]pyrene [PMID 27901495]; benzo[a]pyrene diol epoxide I [PMID 19150397]; bisphenol A [PMID 28628672]; copper(II) sulfate [PMID 19549813]; cyclosporin A [PMID 20106945]; dexamethasone [PMID 28628672]; glycidyl methacrylate [PMID 36641056]; indometacin [PMID 28628672]; lipopolysaccharide [PMID 31059760]; methyl methanesulfonate [PMID 23649840]; paracetamol [PMID 25704631, 31059760]; ribonucleotide; sodium arsenite [PMID 34032870]; sunitinib [PMID 31533062]; temozolomide [PMID 31758290]; tert-butyl hydroperoxide [PMID 15336504]; valproic acid [PMID 23179753]; xylitol [PMID 32275922].